Pathway: L-methionine biosynthesis via de novo pathway
Organism: Arabidopsis thaliana (Mouse-ear cress)

Class: Amino-acid biosynthesis

Sub-pathway: L-cystathionine from O-succinyl-L-homoserine
Step 1 of 1: Cystathionine gamma-synthase 1, chloroplastic, gene CGS1 (At3g01120), UniProt P55217, EC 2.5.1.160
  O-phospho-L-homoserine + L-cysteine = L,L-cystathionine + phosphate [RHEA:80891] PMID:9531508
  O-succinyl-L-homoserine + L-cysteine = L,L-cystathionine + succinate + H(+) [RHEA:20397] PMID:9531508
  Cofactors: pyridoxal 5'-phosphate
  Regulation: Inhibited by propargylglycine.
  Location: Plastid, chloroplast
  Function: Catalyzes the first committed step of methionine (Met) biosynthesis. Catalyzes the formation of L-cystathionine from homoserine esters and L-cysteine, via a gamma-replacement reaction. Substrate preference for cystathionine synthesis is O-phospho-L-homoserine (OPH) > O(4)-succinyl-L-homoserine (OSH) >> O-acetyl-L-homoserine (OAH). Is able, at extremely low rate, to catalyze a gamma-elimination of OPH in the absence of cysteine to produce inorganic phosphate (Pi), 2-oxobutanoate and ammonia.
  Evidence for the pathway: experimental (PMID:9531508)
Step 1 of 1: Probable cystathionine gamma-synthase 2, gene CGS2 (At1g33320), UniProt Q9C876, EC 2.5.1.160
  O-phospho-L-homoserine + L-cysteine = L,L-cystathionine + phosphate [RHEA:80891]
  O-succinyl-L-homoserine + L-cysteine = L,L-cystathionine + succinate + H(+) [RHEA:20397]
  Cofactors: pyridoxal 5'-phosphate
  Function: Catalyzes the first committed step of methionine (Met) biosynthesis. Catalyzes the formation of L-cystathionine from homoserine esters and L-cysteine, via a gamma-replacement reaction.
  Evidence for the pathway: by similarity

Sub-pathway: L-homocysteine from L-cystathionine
Step 1 of 1: Cystathionine beta-lyase, chloroplastic, gene At3g57050, UniProt P53780, EC 4.4.1.13
  L,L-cystathionine + H2O => L-homocysteine + pyruvate + NH4(+) [RHEA:13965] PMID:11402193, PMID:8541513
  an S-substituted L-cysteine + H2O = a thiol + pyruvate + NH4(+) [RHEA:18121] PMID:11402193, PMID:8541513
  Cofactors: pyridoxal 5'-phosphate
  Location: Plastid, chloroplast

Sub-pathway: L-homoserine from L-aspartate
Step 1 of 3: Aspartokinase 1, chloroplastic, gene AK1 (At5g13280), UniProt Q9LYU8, EC 2.7.2.4
  L-aspartate + ATP = 4-phospho-L-aspartate + ADP [RHEA:23776]
  Regulation: Inhibited by S-adenosyl-L-methionine (SAM) and lysine in a synergistic manner. No inhibition by threonine, leucine or SAM alone, and no activation or inhibition by alanine, cysteine, isoleucine, serine, valine, methionine, glutamine, asparagine, glutamic acid or arginine.
  Location: Plastid, chloroplast
  Function: Involved in the first step of essential amino acids lysine, threonine, methionine and isoleucine synthesis via the aspartate-family pathway.
Step 1 of 3: Aspartokinase 2, chloroplastic, gene AK2 (At5g14060), UniProt O23653, EC 2.7.2.4
  L-aspartate + ATP = 4-phospho-L-aspartate + ADP [RHEA:23776]
  Regulation: Allosterically inhibited by lysine, but not by S-adenosyl-L-methionine (SAM). K(0.5) for lysine in the presence of physiological concentrations of substrates is 12.5 uM. No inhibition by threonine or leucine and no activation or inhibition by alanine, cysteine, isoleucine, serine, valine, methionine, glutamine, asparagine, glutamic acid or arginine.
  Location: Plastid, chloroplast
  Function: Involved in the first step of essential amino acids lysine, threonine, methionine and isoleucine synthesis via the aspartate-family pathway.
Step 1 of 3: Aspartokinase 3, chloroplastic, gene AK3 (At3g02020), UniProt Q9S702, EC 2.7.2.4
  L-aspartate + ATP = 4-phospho-L-aspartate + ADP [RHEA:23776]
  Regulation: Allosterically inhibited by lysine, but not by S-adenosyl-L-methionine (SAM). K(0.5) for lysine in the presence of physiological concentrations of substrates is 7.4 uM. No inhibition by threonine or leucine and no activation or inhibition by alanine, cysteine, isoleucine, serine, valine, methionine, glutamine, asparagine, glutamic acid or arginine.
  Location: Plastid, chloroplast
Step 1 of 3: Bifunctional aspartokinase/homoserine dehydrogenase 1, chloroplastic, gene AKHSDH1 (At1g31230), UniProt Q9SA18, EC 2.7.2.4, 1.1.1.3
  L-aspartate 4-semialdehyde + NADPH + H(+) => L-homoserine + NADP(+) [RHEA:15761] PMID:16216875
  L-aspartate 4-semialdehyde + NADH + H(+) => L-homoserine + NAD(+) [RHEA:15757] PMID:16216875
  L-aspartate + ATP => 4-phospho-L-aspartate + ADP [RHEA:23776] PMID:16216875
  Cofactors: a metal cation
  Regulation: Inhibition of aspartate kinase activity by threonine and leucine and 3-fold activation by cysteine, isoleucine, valine, serine and alanine at 2.5 mM. Partial inhibition of homoserine dehydrogenase activity by threonine and cysteine (14% of activity remaining at saturation with either amino acid). No synergy between the effectors for both activation or inhibition.
  Location: Plastid, chloroplast
  Evidence for the pathway: curator inference (PMID:16216875)
Step 1 of 3: Bifunctional aspartokinase/homoserine dehydrogenase 2, chloroplastic, gene AKHSDH2 (At4g19710), UniProt O81852, EC 2.7.2.4, 1.1.1.3
  L-aspartate 4-semialdehyde + NADPH + H(+) => L-homoserine + NADP(+) [RHEA:15761] PMID:11812230, PMID:12435751, PMID:16216875
  L-homoserine + NAD(+) = L-aspartate 4-semialdehyde + NADH + H(+) [RHEA:15757]
  L-aspartate + ATP => 4-phospho-L-aspartate + ADP [RHEA:23776] PMID:11812230, PMID:16216875, PMID:12435751
  Cofactors: a metal cation
  Regulation: Threonine interaction with Gln-443 leads to inhibition of aspartate kinase activity and facilitates the binding of a second threonine on Gln-524, leading to a partial inhibition of homoserine dehydrogenase activity (25% of activity remaining at saturation with threonine). Homoserine dehydrogenase activity is also partially inhibited by cysteine (15% of activity remaining at saturation with cysteine). No synergy between threonine and cysteine for the inhibition. 13-fold activation of aspartate kinase activity by cysteine, isoleucine, valine, serine and alanine at 2.5 mM and 4-fold activation by leucine at 2.5 mM, but no activation of homoserine dehydrogenase activity.
  Location: Plastid, chloroplast
  Evidence for the pathway: curator inference (PMID:11812230, PMID:16216875)
Step 3 of 3: Bifunctional aspartokinase/homoserine dehydrogenase 1, chloroplastic, gene AKHSDH1 (At1g31230), UniProt Q9SA18, EC 2.7.2.4, 1.1.1.3
  L-aspartate 4-semialdehyde + NADPH + H(+) => L-homoserine + NADP(+) [RHEA:15761] PMID:16216875
  L-aspartate 4-semialdehyde + NADH + H(+) => L-homoserine + NAD(+) [RHEA:15757] PMID:16216875
  L-aspartate + ATP => 4-phospho-L-aspartate + ADP [RHEA:23776] PMID:16216875
  Cofactors: a metal cation
  Regulation: Inhibition of aspartate kinase activity by threonine and leucine and 3-fold activation by cysteine, isoleucine, valine, serine and alanine at 2.5 mM. Partial inhibition of homoserine dehydrogenase activity by threonine and cysteine (14% of activity remaining at saturation with either amino acid). No synergy between the effectors for both activation or inhibition.
  Location: Plastid, chloroplast
  Function: Bifunctional aspartate kinase and homoserine dehydrogenase that catalyzes the first and the third steps toward the synthesis of lysine, methionine and threonine from aspartate.
  Evidence for the pathway: curator inference (PMID:16216875)
Step 3 of 3: Bifunctional aspartokinase/homoserine dehydrogenase 2, chloroplastic, gene AKHSDH2 (At4g19710), UniProt O81852, EC 2.7.2.4, 1.1.1.3
  L-aspartate 4-semialdehyde + NADPH + H(+) => L-homoserine + NADP(+) [RHEA:15761] PMID:11812230, PMID:12435751, PMID:16216875
  L-homoserine + NAD(+) = L-aspartate 4-semialdehyde + NADH + H(+) [RHEA:15757]
  L-aspartate + ATP => 4-phospho-L-aspartate + ADP [RHEA:23776] PMID:11812230, PMID:16216875, PMID:12435751
  Cofactors: a metal cation
  Regulation: Threonine interaction with Gln-443 leads to inhibition of aspartate kinase activity and facilitates the binding of a second threonine on Gln-524, leading to a partial inhibition of homoserine dehydrogenase activity (25% of activity remaining at saturation with threonine). Homoserine dehydrogenase activity is also partially inhibited by cysteine (15% of activity remaining at saturation with cysteine). No synergy between threonine and cysteine for the inhibition. 13-fold activation of aspartate kinase activity by cysteine, isoleucine, valine, serine and alanine at 2.5 mM and 4-fold activation by leucine at 2.5 mM, but no activation of homoserine dehydrogenase activity.
  Location: Plastid, chloroplast
  Evidence for the pathway: curator inference (PMID:11812230, PMID:16216875)

Sub-pathway: L-methionine from L-homocysteine (MetE route)
Step 1 of 1: 5-methyltetrahydropteroyltriglutamate--homocysteine methyltransferase 1, gene MS1 (At5g17920), UniProt O50008, EC 2.1.1.14
  5-methyltetrahydropteroyltri-L-glutamate + L-homocysteine = tetrahydropteroyltri-L-glutamate + L-methionine [RHEA:21196] PMID:15024005
  Cofactors: Zn(2+)
  Location: Cytoplasm, cytosol
  Evidence for the pathway: experimental (PMID:15024005)
Step 1 of 1: 5-methyltetrahydropteroyltriglutamate--homocysteine methyltransferase 2, gene MS2 (At3g03780), UniProt Q9SRV5, EC 2.1.1.14
  5-methyltetrahydropteroyltri-L-glutamate + L-homocysteine = tetrahydropteroyltri-L-glutamate + L-methionine [RHEA:21196]
  Cofactors: Zn(2+)
  Location: Cytoplasm, cytosol
Step 1 of 1: 5-methyltetrahydropteroyltriglutamate--homocysteine methyltransferase 3, chloroplastic, gene MS3 (At5g20980), UniProt Q0WNZ5, EC 2.1.1.14
  5-methyltetrahydropteroyltri-L-glutamate + L-homocysteine = tetrahydropteroyltri-L-glutamate + L-methionine [RHEA:21196]
  Cofactors: Zn(2+)
  Location: Plastid, chloroplast
  Function: Catalyzes the transfer of a methyl group from 5-methyltetrahydrofolate to homocysteine resulting in methionine formation.
